PQBP1 (polyglutamine binding protein 1)
Signalling relations curated in SPIKE. Organism: Homo sapiens.

- Interacts with: EEF1A1 (IP) [PMID 16169070, 16713569]; MED31 (IP) [PMID 16169070, 16713569]; LRIF1 (Y2H) [PMID 16169070]; RAB8A (IP) [PMID 16169070, 16713569]; WBP11 (IP) [PMID 16713569]; CCR5 (Y2H) [PMID 17145710]; CLTB (IP) [PMID 16169070, 16713569]; TSN (IP) [PMID 16713569]; AR (IP) [PMID 16713569]; RIF1 (Y2H) [PMID 17145710]; POU3F2 (IP) [PMID 16713569]; ERG28 (IP) [PMID 16169070, 16713569]; ATXN1 (IP) [PMID 16713569]; RCVRN (IP) [PMID 16713569]; HTT (IP) [PMID 16713569]; SF3A2 [PMID 17332742]